MNXR146421: reaction in the MetaNetX namespace

Reaction: sucrose + H2O = keto-D-fructose + D-glucose
Mass and charge balanced.
EC numbers: 2.4.1.10 (levansucrase); 2.4.1.4 (amylosucrase); 2.4.1.9 (inulosucrase); 3.2.1.26 (beta-fructofuranosidase)

The same reaction in each source database:
- SABIO-RK 1146: H2O + Sucrose = D-Glucose + D-Fructose
